Enzyme: trans-anol O-methyltransferase
EC 2.1.1.279
Class: Transferases > Transferring one-carbon groups > Methyltransferases
Systematic name: S-adenosyl-L-methionine:trans-anol O-methyltransferase
Also called: AIMT1; S-adenosyl-L-methionine:t-anol/isoeugenol O-methyltransferase; t-anol O-methyltransferase

## Reaction
- (1) S-adenosyl-L-methionine + trans-anol = S-adenosyl-L-homocysteine + trans-anethole
- (2) S-adenosyl-L-methionine + isoeugenol = S-adenosyl-L-homocysteine + isomethyleugenol

## Reactions in KEGG
- S-Adenosyl-L-methionine + Isoeugenol <=> S-Adenosyl-L-homocysteine + Methylisoeugenol (R07240)
- Isochavicol + S-Adenosyl-L-methionine <=> Anethole + S-Adenosyl-L-homocysteine (R10252)

## Substrates
- S-adenosyl-L-methionine; trans-anol; isoeugenol

## Products
- S-adenosyl-L-homocysteine; trans-anethole; isomethyleugenol

## Pathways
- Phenylpropanoid biosynthesis (map00940)
- Biosynthesis of secondary metabolites (map01110)

## Comment
- The enzyme from anise (Pimpinella anisum) is highly specific for substrates in which the double bond in the propenyl side chain is located between C7 and C8, and, in contrast to EC 2.1.1.146, (iso)eugenol O-methyltransferase, does not have activity with eugenol or chavicol.

## Orthologs
- trans-anol O-methyltransferase (AIMT1, K17059)

## History
- EC 2.1.1.279 created 2013

## References
- Koeduka T et al. Biosynthesis of t-anethole in anise: characterization of t-anol/isoeugenol synthase and an O-methyltransferase specific for a C7-C8 propenyl side chain. Plant Physiol 149:384-94 (2009) PMID:18987218
